CAPZB: innate immunity interactions
Curated in InnateDB. Organism: Homo sapiens.

BMI1 physically associates with CAPZB (physical association). coimmunoprecipitation, epithelial cell, prostate gland, PMID 24457600